MNXR171832: cysteinylglycine-S-conjugate dipeptidase

Reaction: glycine (MNXM29) + S-(1-hydroxy-3-methylhexan-3-yl)-L-cysteine (MNXM748126) = S-(1-hydroxy-3-methylhexan-3-yl)-L-cysteinylglycine (MNXM748125) + H2O (WATER)
Mass and charge balanced.
EC numbers: 3.4.13.23 (cysteinylglycine-S-conjugate dipeptidase)

The same reaction in each source database:
- MetaCyc RXN-19543: S-(6-hydroxy-4-methylhexan-4-yl)-L-cysteinylglycine + H2O => S-(6-hydroxy-4-methylhexan-4-yl)-L-cysteine + glycine
- Rhea 62572: S-(1-hydroxy-3-methylhexan-3-yl)-L-cysteinylglycine + H2O = S-(1-hydroxy-3-methylhexan-3-yl)-L-cysteine + glycine
- ModelSEED rxn42296: H2O + 3-methyl-3-sulfanylhexan-1-ol-[Cys-Gly] conjugate = Glycine + S-(6-hydroxy-4-methylhexan-4-yl)-L-cysteine
